Curated chemical-gene interactions, Comparative Toxicogenomics Database
Organism: Homo sapiens

The compound results in decreased expression of mRNA:
- CDC42, MMP2, MMP9, PFKP, RHOA, ROCK1 (PMID 37449671)

The compound results in decreased expression of protein:
- BCL2, RHOA, ROCK1 (PMID 37449671)

The compound results in increased cleavage of protein:
- CASP3, PARP1 (PMID 37449671)

The compound results in increased expression of protein:
- BAX (PMID 37449671)

The compound results in decreased phosphorylation of protein:
- MYL1 (PMID 37449671)

The compound results in increased activity of protein:
- NR1H4 (PMID 36542898)

The compound results in increased expression of mRNA:
- NR1H4 (PMID 36542898)

Interactions in context:
- the compound inhibits the reaction [Tetradecanoylphorbol Acetate results in increased expression of CCL2 mRNA] (PMID 16376386)
- the compound inhibits the reaction [Tetradecanoylphorbol Acetate results in increased secretion of CCL2 protein] (PMID 16376386)
- the compound inhibits the reaction [Tetradecanoylphorbol Acetate results in increased expression of CXCL8 mRNA] (PMID 16376386)
- the compound inhibits the reaction [Tetradecanoylphorbol Acetate results in increased secretion of CXCL8 protein] (PMID 16376386)
- the compound inhibits the reaction [Bleomycin results in increased secretion of IL6 protein] (PMID 28299617)
- the compound inhibits the reaction [Tetradecanoylphorbol Acetate affects the localization of NFKB1 protein] (PMID 16376386)
- the compound inhibits the reaction [Tetradecanoylphorbol Acetate results in increased phosphorylation of NFKBIA protein] (PMID 16376386)
- the compound inhibits the reaction [Tetradecanoylphorbol Acetate affects the localization of REL protein] (PMID 16376386)
- the compound inhibits the reaction [Tetradecanoylphorbol Acetate affects the localization of RELA protein] (PMID 16376386)
- the compound inhibits the reaction [Tetradecanoylphorbol Acetate results in increased activity of RELA protein] (PMID 16376386)

Effects on cell and tissue processes:
- the compound results in decreased apoptotic process, in Neuroglia, Cell Line, Tumor (PMID 37449671)
- RHOA protein inhibits the reaction [the compound results in decreased cell chemotaxis], in Neuroglia, Cell Line, Tumor (PMID 37449671)
- ROCK1 protein inhibits the reaction [the compound results in decreased cell chemotaxis], in Neuroglia, Cell Line, Tumor (PMID 37449671)
- the compound results in decreased cell chemotaxis, in Neuroglia, Cell Line, Tumor (PMID 37449671)
- the compound results in decreased cell population proliferation, in Neuroglia, Cell Line, Tumor (PMID 37449671)
- RHOA protein inhibits the reaction [the compound results in decreased cellular metabolic process], in Neuroglia, Cell Line, Tumor (PMID 37449671)
- ROCK1 protein inhibits the reaction [the compound results in decreased cellular metabolic process], in Neuroglia, Cell Line, Tumor (PMID 37449671)
- the compound results in decreased cellular metabolic process, in Neuroglia, Cell Line, Tumor (PMID 37449671)
- the compound affects mitotic cell cycle process, in Neuroglia, Cell Line, Tumor (PMID 37449671)
- [the compound affects mitotic cell cycle process] which results in increased mitotic G1 phase, in Neuroglia, Cell Line, Tumor (PMID 37449671)
- the compound results in decreased wound healing, spreading of cells, in Neuroglia, Cell Line, Tumor (PMID 37449671)

Compound: scoparone (MeSH C018145)
